SAS acetyltransferase complex
Organism: Saccharomyces cerevisiae S288C
Complex Portal accession: CPX-777
Also called: Something About Silencing complex; SAS complex; SAS-I complex.
Assembly: Heterotrimer

Histone acetyltransferase (HAT) complex capable of acetylating both free histones and nucleosomes, although the nucleosomal HAT activity of SAS complex is relatively weak. Exclusively acetylates Lys-16 of histone H4 and may provide a barrier to Sir (silent information regulator) proteins that would prevent adjacent euchromatic regions from being transcriptionally inactivated. The complex appears to assemble in the nucleus, following the separate import of the components.

Properties: MW=125kDa

Gene Ontology: SAS acetyltransferase complex (GO:0033255); histone acetyltransferase activity (GO:0004402)

Components:
- SAS2 (Histone acetyltransferase SAS2, UniProt P40963), 1 copy
- SAS4 (Something about silencing protein 4, UniProt Q04003), 1 copy
- SAS5 (Something about silencing protein 5, UniProt Q99314), 1 copy

EC: 2.3.1.48
Evidence: physical interaction evidence used in manual assertion (ECO:0000353); intact:EBI-1252427
References: PMID 15659401, PMID 15788653